Reaction: phenylacetyl-CoA (MNXM1104563) + 2 demethylphylloquinone (MNXM35431) + H2O (WATER) = 2 demethylphylloquinol (MNXM11334) + phenylglyoxylyl-CoA (MNXM2272)
Mass and charge balanced.

The same reaction in each source database:
- ModelSEED: H2O + Phenylacetyl-CoA + 2 Demethylphylloquinone = Phenylglyoxylyl-CoA + 2 3-phytyl-1,4-naphtoquinol

Names: phenylacetyl-CoA dehydrogenase; 1.17.5.1-RXN.c.metaexp.CPD-12830_CPD-6947; phenylacetyl-CoA:acceptor oxidoreductase; phenylacetyl-CoA:quinone oxidoreductase
EC numbers: 1.17.5.1 (phenylacetyl-CoA dehydrogenase)
Source identifiers: ModelSEED rxn35638
MetaNetX MNXR181007
